References for The Lipid Electro-Pore (LEP) Family (TC 1.D.57)

Casciola, M., M.A. Kasimova, L. Rems, S. Zullino, F. Apollonio, and M. Tarek. (2016). Properties of lipid electropores I: Molecular dynamics simulations of stabilized pores by constant charge imbalance. Bioelectrochemistry 109: 108-116.